Organism: Escherichia coli
Category: Protein

Description:
The glucuronate pathway operon is a bicistronic operon consisting of the genes uxuA and uxuB. The transcription of this operon is activated by CRP-cAMP DNA-binding transcriptional dual regulator binding to -57.5 or -142.5 bp off the promoter. The transcription of the operon can be repressed by multiple means: -UxuR (UxuR DNA-binding transcriptional repressor) binding -159.5 or -53.5 off the promoter -ExuR (ExuR DNA-binding transcriptional repressor) binding to -159.5 or -53.5 off the promoter -OxyR (OxyR DNA-binding transcriptional dual regulator) binding to -54 or -32 off the promoter

Proteins:
Uxu operon transcriptional regulator (uxuR, P39161)

Reactions and transport:
1. Uxu operon transcriptional regulator (uxuR) => Uxu operon transcriptional regulator (uxuR) (the change is not specified)

Pathway: Operon: Glucuronate Pathway Inactivation V (SMP0002279, PW002347)